ROCK1 (Homo sapiens): relations recorded in HumanCyc
The pairs below are inferred automatically from reactions and complexes. Any citations are for those, not for the pair itself.

ROCK1 catalyses a step that follows the step catalysed by OGA [PMID 11788610].